ERBB2-EGFR signaling pathway 1 (Mouse)
GO-CAM causal activity model. Organism: Mus musculus.
Sourced from: gomodel:R-HSA-1227986
Gene products: Adam17, Egfr, Erbb2, Hbegf

Steps, upstream to downstream:
1. metalloendopeptidase activity, enabled by Adam17 [mutant phenotype: PMID 14993236]
   occurs in: plasma membrane [PMID 14993236]
   part of: signaling receptor ligand precursor processing [PMID 14993236]
   is causally upstream of, positive effect (+) step 2 (Hbegf receptor ligand activity) [mutant phenotype: PMID 14993236]
2. receptor ligand activity, enabled by Hbegf [mutant phenotype: PMID 16357442, PMID 21946538]
   input: Egfr [PMID 21946538]
   occurs in: extracellular region [PMID 21946538]
   part of: ERBB2-EGFR signaling pathway [PMID 21946538]
   directly positively regulates (+) step 3 (Egfr epidermal growth factor receptor activity) [mutant phenotype: PMID 21946538]
3. epidermal growth factor receptor activity, enabled by Egfr [direct assay, genetic interaction: PMID 16357442, PMID 21946538]
   occurs in: plasma membrane [PMID 21946538]
   part of: ERBB2-EGFR signaling pathway [PMID 21946538]
   directly positively regulates (+) step 4 (Erbb2 protein tyrosine kinase activity) [direct assay: PMID 21946538]
4. protein tyrosine kinase activity, enabled by Erbb2 [genetic interaction: PMID 16357442]
   occurs in: plasma membrane [PMID 19029950]
   part of: ERBB2-EGFR signaling pathway [PMID 16357442]